4-(5-(1-methylpiperidin-4-yloxy)-1H-benzo(d)imidazol-1-yl)-2-(1-(2-(trifluoromethyl)phenyl)ethoxy)benzamide
organism not stated, Comparative Toxicogenomics Database, MeSH C558736

Interactions in context:
- 4-(5-(1-methylpiperidin-4-yloxy)-1H-benzo(d)imidazol-1-yl)-2-(1-(2-(trifluoromethyl)phenyl)ethoxy)benzamide binds to and results in decreased activity of NEK2 protein (PMID 21366329)
